# NiaR regulon

Organism: Streptococcus equi subsp. zooepidemicus MGCS10565
Source: RegPrecise 3
Regulator type: Transcription factor
Regulation mode: repressor
Size: 2 genes in 2 operons
Method: comparative genomics reconstruction; positions are relative to the first gene's start codon

Regulated operons:
- niaX. Site: GCTAGGTGTCTTGACATCTGTC at -62 (score 4.2). Genes: niaX (Sez_0638): Substrate-specific component NiaX of predicted niacin ECF transporter.
- pncA. Site: ATCTACTGTCTTGACAGCTGTC at -139 (score 5.1). Genes: pncA (Sez_0388): Nicotinamidase (EC 3.5.1.19).

Biological process: NAD biosynthesis
Effector: Niacin
Regulator family: NiaR
Regulator locus tag: Sez_0636
Regulog: NiaR - Streptococcaceae
